Organisms with evidence: Mycobacterium tuberculosis variant bovis, Mycobacterium marinum, Mycobacterium tuberculosis H37Rv
Source: MetaCyc
The source copy stores no step order; order and directions below are inferred from shared metabolites.

Steps:
1. a long-chain fatty acid + ATP + H+ => a long-chain fatty-acyl adenylate ester + diphosphate
   enzyme: long-chain fatty acid adenylyltransferase FadD28 [Mycobacterium bovis], encoded by fadD28 (BQ2027_MB2966)
2. a long-chain fatty-acyl adenylate ester + a holo-[mycocerosic acid synthase] => a long-chain fatty acyl-[mycocerosic acid synthase] + AMP + H+
   enzyme: long-chain fatty acid adenylyltransferase FadD28 [Mycobacterium bovis], encoded by fadD28 (BQ2027_MB2966)
   follows step 4
3. a long-chain fatty acyl-[mycocerosic acid synthase] + (S)-methylmalonyl-CoA + 2 NADPH + 3 H+ => a mycocerosyl-[mycocerosic acid synthase] + coenzyme A + CO2 + 2 NADP+ + H2O (EC 2.3.1.111)
   enzyme: mycocerosate synthase [Mycobacterium bovis], encoded by mas (BQ2027_MB2965C)
4. a phenolphthiocerol + 2 mycocerosyl-[mycocerosic acid synthase] => a dimycocerosyl phenolphthiocerol + 2 holo-[mycocerosic acid synthase] (EC 2.3.1.282)
   enzyme: phenolphthiocerol dimycocerosyl transferase [Mycobacterium marinum], encoded by papA5 (B2HIM3)
   enzyme: phenolphthiocerol dimycocerosyl transferase [Mycobacterium tuberculosis], encoded by papA5 (Rv2939)
5. a dimycocerosyl phenolphthiocerol + dTDP-β-L-rhamnose => an (α-L-rhamnopyranosyl) dimycocerosyl phenol-phthiocerol + dTDP + H+ (EC 2.4.1.M3)
   enzyme: dimycocerosyl phenolphthiocerol rhamnosyltransferase [Mycobacterium tuberculosis], encoded by Rv2962c
6. S-adenosyl-L-methionine + an (α-L-rhamnopyranosyl) dimycocerosyl phenol-phthiocerol => mycoside B + S-adenosyl-L-homocysteine + H+ (EC 2.1.1.M13)
   enzyme: (α-L-rhamnopyranosyl) dimycocerosyl phenol-phthiocerol rhamnosyl 2-O-methyltransferase [Mycobacterium tuberculosis], encoded by Rv2959c
7. mycoside B + dTDP-β-L-rhamnose => an [α-L-rhamnopyranosyl-(1→3)-2-O-methyl-α-L-rhamnopyranosyl] dimycocerosyl phenol-phthiocerol + dTDP + H+ (EC 2.4.1.M4)
   enzyme: mycoside B rhamnosyltransferase [Mycobacterium tuberculosis], encoded by Rv2958c
8. an [α-L-rhamnopyranosyl-(1→3)-2-O-methyl-α-L-rhamnopyranosyl] dimycocerosyl phenol-phthiocerol + GDP-β-L-fucose => an [α-L-fucopyranosyl-(1→3)-α-L-rhamnopyranosyl-(1→3)-2-O-methyl-α-L-rhamnopyranosyl] dimycocerosyl phenol-phthiocerol + GDP + H+ (EC 2.4.1.M5)
   enzyme: [α-L-rhamnopyranosyl-(1→3)-2-O-methyl-α-L-rhamnopyranosyl] dimycocerosyl phenol-phthiocerol fucosyltransferase [Mycobacterium tuberculosis], encoded by Rv2957
9. S-adenosyl-L-methionine + an [α-L-fucopyranosyl-(1→3)-α-L-rhamnopyranosyl-(1→3)-2-O-methyl-α-L-rhamnopyranosyl] dimycocerosyl phenol-phthiocerol => a [2-O-methyl-α-L-fucopyranosyl-(1→3)-α-L-rhamnopyranosyl-(1→3)-2-O-methyl-α-L-rhamnopyranosyl] dimycocerosyl phenol-phthiocerol + S-adenosyl-L-homocysteine + H+ (EC 2.1.1.M14)
   enzyme: [α-L-fucopyranosyl-(1→3)-α-L-rhamnopyranosyl-(1→3)-2-O-methyl-α-L-rhamnopyranosyl] dimycocerosyl phenol-phthiocerol 2'''-O-methyltransferase [Mycobacterium tuberculosis], encoded by Rv2956 (I6Y242)
10. S-adenosyl-L-methionine + a [2-O-methyl-α-L-fucopyranosyl-(1→3)-α-L-rhamnopyranosyl-(1→3)-2-O-methyl-α-L-rhamnopyranosyl] dimycocerosyl phenol-phthiocerol => a [2,4-di-O-methyl-α-L-fucopyranosyl-(1→3)-α-L-rhamnopyranosyl-(1→3)-2-O-methyl-α-L-rhamnopyranosyl] dimycocerosyl phenol-phthiocerol + S-adenosyl-L-homocysteine + H+ (EC 2.1.1.M15)
   enzyme: [2-O-methyl-α-L-fucopyranosyl-(1→3)-α-L-rhamnopyranosyl-(1→3)-2-O-methyl-α-L-rhamnopyranosyl] dimycocerosyl phenol-phthiocerol 4'''-O-methyltransferase [Mycobacterium tuberculosis], encoded by Rv2955c (P95137)
11. S-adenosyl-L-methionine + a [2,4-di-O-methyl-α-L-fucopyranosyl-(1→3)-α-L-rhamnopyranosyl-(1→3)-2-O-methyl-α-L-rhamnopyranosyl] dimycocerosyl phenol-phthiocerol => PGL-tb + S-adenosyl-L-homocysteine + H+ (EC 2.1.1.M16)
   enzyme: [2,4-di-O-methyl-α-L-fucopyranosyl-(1→3)-α-L-rhamnopyranosyl-(1→3)-2-O-methyl-α-L-rhamnopyranosyl] dimycocerosyl phenol-phthiocerol 3'''-O-methyltransferase [Mycobacterium tuberculosis], encoded by Rv2954c (I6X5U4)

Genes (10): fadD28, mas, papA5, Rv2962c, Rv2959c, Rv2958c, Rv2957, Rv2956, Rv2955c, Rv2954c

The pathway described above is: dimycocerosyl triglycosyl phenolphthiocerol biosynthesis

Identifier: PWY-7743
Synonyms: PGL biosynthesis; triglycosyl dimycocerosyl phenolphthiocerol biosynthesis
Pathway class: Fatty Acid and Lipid Biosynthesis
Expected taxonomic range: Nocardiaceae; Mycobacteriaceae
